Relations of Homo sapiens HAO2 in Comparative Toxicogenomics Database, through Pathway Commons
This database curates links between chemicals and genes. Its gene-to-gene pairs are inferred by rule, often only because both genes are linked to the same chemical, so the cited papers may not show a direct effect.

HAO2 is affected by 17beta-estradiol [PMID 20106945]; 2,3,7,8-tetrachlorodibenzodioxine [PMID 20106945, 21215274, 21570461, 21724226, 21998131, 22298810 and 4 more]; Arsenic [PMID 25304211]; CGP 52608 [PMID 28238834]; O-methyleugenol [PMID 32234424]; aflatoxin B1 [PMID 20106945, 22100608, 27153756]; benzo[a]pyrene [PMID 20106945, 27901495, 32234424]; cyclosporin A [PMID 20106945, 27989131]; endosulfan [PMID 26159488, 29391264]; isotretinoin [PMID 20436886]; methapyrilene [PMID 28935588]; nickel atom [PMID 24768652]; paracetamol [PMID 29067470, 32479839]; perfluorononanoic acid [PMID 32588087]; perfluorooctane-1-sulfonic acid [PMID 32588087, 36864359]; perfluorooctanoic acid [PMID 32588087]; sodium arsenite [PMID 22700541, 29301061, 29361514, 37682722]; valproic acid [PMID 29501571].
HAO2 is in a complex with RORA.